MNXR193681: reaction in the MetaNetX namespace

Reaction: UDP-N-acetyl-alpha-D-galactosamine + alpha-L-Rha-(1->4)-alpha-D-GlcNAc-(1->4)-beta-D-Gal-(1->3)-GalNAc-PP-Und = UDP + beta-D-GalNAc-(1->3)-alpha-L-Rha-(1->4)-alpha-D-GlcNAc-(1->4)-beta-D-Gal-(1->3)-GalNAc-PP-Und + H(+)
Mass and charge balanced.
EC numbers: 2.4.1

The same reaction in each source database:
- MetaCyc RXN-22127: UDP-N-acetyl-alpha-D-galactosamine + alpha-L-Rha-(1->4)-alpha-D-GlcNAc-(1->4)-beta-D-Gal-(1->3)-GalNAc-PP-Und => UDP + beta-D-GalNAc-(1->3)-alpha-L-Rha-(1->4)-alpha-D-GlcNAc-(1->4)-beta-D-Gal-(1->3)-GalNAc-PP-Und + H+
